A compound

[Properties]
Formula: C84H160N2O24P2
Exact mass: 1643.0836
Mol weight: 1644.11

[Reactions]
Palmitoylphosphatidylcholine + 2,3,2'3'-Tetrakis(3-hydroxytetradecanoyl)-D-glucosaminyl-1,6-beta-D-glucosamine 1,4'-bisphosphate <=> 2-Acyl-sn-glycero-3-phosphocholine + this compound (R12187, EC 2.3.1.251)
this compound + H2O <=> Deacyl-lipid IVB + (R)-3-Hydroxymyristic acid (R12198, EC 3.1.1.-)
Undecaprenyl phosphate alpha-L-Ara4N + this compound <=> Lipid IIB + di-trans,poly-cis-Undecaprenyl phosphate (R12207, EC 2.4.2.43)

[Pathways]
Lipopolysaccharide biosynthesis (map00540)

[Classification]
Lipids > SL  Saccharolipids > SL01 Acylaminosugars > SL0105 Pentaacylaminosugars

Name of this compound: Lipid IVB
KEGG compound C21982
Also called: 2-Deoxy-2-{[(3R)-3-hydroxytetradecanoyl]amino}-3-O-[(3R)-3-hydroxytetradecanoyl]-4-O-phospho-beta-D-glucopyranosyl-(1->6)-2-deoxy-3-O-[(3R)-3-hydroxytetradecanoyl]-2-{[(3R)-3-(hexadecanoyloxy)tetradecanoyl]amino}-1-O-phospho-alpha-D-glucopyranose

[Cross-references]
PubChem: 384585048
